Histone Deacetylase Inhibitors
Homo sapiens, Comparative Toxicogenomics Database, MeSH D056572

Histone Deacetylase Inhibitors results in increased expression of protein:
- BAK1, CDKN1A, H2AX (PMID 34929181)

Histone Deacetylase Inhibitors results in increased cleavage of protein:
- PARP1 (PMID 34929181)

Effects on cell and tissue processes:
- Histone Deacetylase Inhibitors results in decreased cell-cell adhesion, in Colon, Cell Line, Tumor (PMID 34929181)
- Histone Deacetylase Inhibitors results in decreased cellular metabolic process, in Colon, Cell Line, Tumor (PMID 34929181)
- Histone Deacetylase Inhibitors results in decreased cellular metabolic process, in HCT116 Cells (PMID 34929181)
- Histone Deacetylase Inhibitors results in decreased cellular metabolic process, in HT29 Cells (PMID 34929181)
- Histone Deacetylase Inhibitors results in decreased cellular metabolic process, in MCF-7 Cells (PMID 34929181)
- Histone Deacetylase Inhibitors results in decreased cellular metabolic process, in Lung, Fibroblasts, Cell Line (PMID 34929181)
- [Histone Deacetylase Inhibitors affects mitotic cell cycle process] which affects G0 to G1 transition, in Colon, Cell Line, Tumor (PMID 34929181)
- Histone Deacetylase Inhibitors results in increased histone H3-K9 acetylation, in HCT116 Cells (PMID 34929181)
- Histone Deacetylase Inhibitors results in increased histone H3-K9 acetylation, in Colon, Cell Line, Tumor (PMID 34929181)
- Histone Deacetylase Inhibitors affects mitotic cell cycle process, in Colon, Cell Line, Tumor (PMID 34929181)
- [Histone Deacetylase Inhibitors affects mitotic cell cycle process] which results in decreased mitotic S phase, in Colon, Cell Line, Tumor (PMID 34929181)
- Histone Deacetylase Inhibitors results in decreased wound healing, spreading of cells, in Colon, Cell Line, Tumor (PMID 34929181)
